A biochemical reaction

## Equation
Geranylgeranyl diphosphate <=> Tsukubadiene + Diphosphate

## Compounds
- Diphosphate (C00013, H4P2O7)
- Geranylgeranyl diphosphate (C00353, C20H36O7P2)
- Tsukubadiene (C21670, C20H32)

This reaction is geranylgeranyl-diphosphate diphosphate-lyase (cyclizing, tsukubadiene-forming).
KEGG reaction R11824

## Enzymes
- tsukubadiene synthase (EC 4.2.3.159)

## Cross-references
- RHEA: 53627
